One subsystem of iJO1366, a genome-scale metabolic model of Escherichia coli str. K-12 substr. MG1655: 6 reactions and 11 genes.

1. Glutaminase, EC 6.3.5.2, 4.3.3.6, 6.3.5.5, 1.4.7.1, 6.3.5.4, 3.5.1.2, 6.3.4.2, 1.4.1.13, 3.5.1.38
   L-Glutamine + H2O -> L-Glutamate + Ammonium  (periplasm)
   Genes: ansB [b2957]

2. Glutamine synthetase, EC 6.3.1.2
   ATP + L-Glutamate + Ammonium -> ADP + L-Glutamine + H+ + Phosphate  (cytosol)
   Genes: glnA [b3870] or puuA [b1297]

3. Glutaminase, EC 6.3.5.2, 4.3.3.6, 6.3.5.5, 1.4.7.1, 6.3.5.4, 3.5.1.2, 6.3.4.2, 1.4.1.13, 3.5.1.38
   L-Glutamine + H2O -> L-Glutamate + Ammonium  (cytosol)
   Genes: pabB [b1812] or glsA [b0485] or glsB [b1524]

4. Glutamate Decarboxylase, EC 4.1.1.15
   L-Glutamate + H+ -> 4-Aminobutanoate + CO2  (cytosol)
   Genes: gadA [b3517] or gadB [b1493]

5. Glutamate dehydrogenase (NADP), EC 1.4.1.13, 1.4.1.3, 1.4.1.4
   L-Glutamate + H2O + NADP+ <-> 2-Oxoglutarate + H+ + NADPH + Ammonium  (cytosol)
   Genes: gdhA [b1761]

6. Glutamate synthase (NADPH), EC 1.4.1.13
   2-Oxoglutarate + L-Glutamine + H+ + NADPH -> 2 L-Glutamate + NADP+  (cytosol)
   Genes: gltB [b3212] and gltD [b3213]

Subsystem: Glutamate Metabolism